mycinamicin biosynthesis (MetaCyc pathway; reactions matched in BKMS-react)

1. S-adenosyl-L-methionine + mycinamicin III = S-adenosyl-L-homocysteine + mycinamicin IV
   enzyme: mycinamicin III 3''-O-methyltransferase (EC 2.1.1.237)
   note: natural substrates
   ids: MetaCyc RXN-12800; BRENDA BR49873
2. S-adenosyl-L-methionine + mycinamicin VI = S-adenosyl-L-homocysteine + mycinamicin III
   enzyme: mycinamicin VI 2''-O-methyltransferase (EC 2.1.1.238)
   note: natural substrates
   ids: MetaCyc RXN-12801; BRENDA BR49874
3. Mycinamicin IV + NADPH + Oxygen + H+ <=> Mycinamicin V + NADP+ + H2O
   enzyme:  (EC 1.14.13)
   note: natural substrates
   ids: MetaCyc RXN-15049
4. Mycinamicin V + NADPH + Oxygen + H+ <=> Mycinamicin II + NADP+ + H2O
   enzyme:  (EC 1.14.13)
   note: natural substrates
   ids: MetaCyc RXN-15050
5. Mycinamicin VIII + NADPH + Oxygen + H+ <=> Mycinamicin VII + NADP+ + H2O
   enzyme:  (EC 1.14.13)
   note: Activity of the MycCI cytochrome P450 depends on the native ferredoxin MycCII and a ferredoxin reductase |CITS: [18804032]|.; natural substrates
   ids: MetaCyc RXN-15053
6. Mycinamicin IV + NADPH + Oxygen + H+ <=> Mycinamicin I + NADP+ + H2O
   enzyme:  (EC 1.14.13)
   note: natural substrates
   ids: MetaCyc RXN-15057
7. dTDP-6-deoxy-D-allose + Mycinamicin VII <=> Mycinamicin VI + dTDP
   enzyme:  (EC 2.4.1)
   note: natural substrates
   ids: MetaCyc RXN-15052
8. dTDP-D-desosamine + Protomycinolide IV <=> Mycinamicin VIII + dTDP
   enzyme:  (EC 2.4.1)
   note: natural substrates
   ids: MetaCyc RXN-15054
9. 3 Malonyl-CoA + 5 Methylmalonyl-CoA + 7 NADPH + 7 H+ <=> Protomycinolide IV + 8 CoA + 8 CO2 + 4 H2O + 7 NADP+
   enzyme:  (EC 2.3.1); no enzyme assigned
   note: natural substrates
   ids: MetaCyc RXN-15055
Gene names in square brackets are Swiss-Prot proteins with that EC number.